BET1: pathway-derived functional interactions
Reactome functional interaction network. Organism: Homo sapiens.

- BET1 is functionally linked, without direction, to [same complex, shared input] ACTR10, ACTR1A, ANK1, ANK2, ANK3, ARCN1, ARF4, ARFGAP1, ARFGAP2, ARFGAP3, BET1L, CAPZA1, CAPZA2, CAPZA3, CAPZB, CD55, CD59, COG1, COG2, COG3, COG4, COG5, COG6, COG7, COG8, COPA, COPB1, COPB2, COPE, COPG1, COPG2, COPZ1, COPZ2, DCTN1, DCTN2, DCTN3, DCTN4, DCTN5, DCTN6, DYNC1H1, DYNC1I1, DYNC1I2, DYNC1LI1, DYNC1LI2, DYNLL1, DYNLL2, FOLR1, GBF1, GOLGA2, GOLGB1, GORASP1, GOSR1, GOSR2, INS, KDELR1, NAPA, NSF, RAB1B, SEC22B, SPTA1, SPTAN1, SPTB, SPTBN1, SPTBN2, SPTBN4, SPTBN5, STX5, TMED10, TMED2, TMED3, TMED7, TMED9, TMEM115, USO1, YKT6.
- BET1 is functionally linked, without direction, to [same complex] SCFD1.
- BET1 is functionally linked, without direction, to [shared input] AREG, CNIH1, CNIH2, CNIH3, COL7A1, CTSC, CTSZ, F5, F8, GRIA1, LMAN1, MCFD2, SEC23A, SEC24C, SEC24D, SERPINA1, TGFA.